csrp3 (ZFIN:ZDB-GENE-041010-119)
Organism: Danio rerio
Type: Gene Ontology causal activity model

Annotated activities:
- csrp3 acts causally upstream of or within heart contraction [PMID 19800866]
- csrp3 acts causally upstream of or within sarcomere organization [PMID 19800866]